Dgkg: innate immunity interactions
Curated in InnateDB. Organism: Mus musculus.

- Stat4 interacts with Dgkg (transcriptional regulation; Dgkg dna). chromatin immunoprecipitation array, CD4-positive helper T cell, PMID 19710469